Pathway figure: Integrated analysis of immune parameters, miRNA-mRNA interaction, and immune genes expression in the liver of rainbow trout following infectious hematopoietic necrosis virus infection
Paper: Integrated analysis of immune parameters, miRNA-mRNA interaction, and immune genes expression in the liver of rainbow trout following infectious hematopoietic necrosis virus infection. Shenji Wu, et al. Front Immunol. 2022;13:970321. PMC9479325, F5
Automatic matches of the figure's words to Homo sapiens gene names (unchecked): TANK, DDX3X, IRF3, RIPK2, DHX58, CD209, MYD88
Automatic matches of the figure's words to Mus musculus gene names (unchecked): Tank, Ddx3x, Irf3, Ripk2, Dhx58, Myd88

Caption: (A) miRNA-mRNA regulatory network of immune-related DEGs. (B) Subnetwork of immune-related DEGs involved in RLR signaling pathway. (C) Subnetwork of immune-related DEGs involved in TLR signaling pathway.
